(E)-4-coumaroyl alcohol + A = (E)-4-coumaraldehyde + AH2
Rhea reaction RHEA:76451

Participants:
- (E)-4-coumaroyl alcohol [trans-p-coumaryl alcohol]: CHEBI:64555; formula C9H10O2, charge 0; SMILES OC/C=C/c1ccc(O)cc1
- A [hydrogen acceptor]: CHEBI:13193; formula R, charge 0; SMILES *
- (E)-4-coumaraldehyde [4-hydroxycinnamaldehyde]: CHEBI:28353; formula C9H8O2, charge 0; SMILES O=C/C=C/c1ccc(O)cc1
- AH2 [hydrogen donor]: CHEBI:17499; formula H2R, charge 0; SMILES [H]*[H]
Reaction SMILES (left to right): OC/C=C/C1=CC=C(O)C=C1.*>>[H]C(=O)/C=C/C1=CC=C(O)C=C1.[H]*[H]
Status: approved, chemically balanced.
Gene Ontology function: GO:0047645 alkan-1-ol dehydrogenase (acceptor) activity
Specific form of: a primary alcohol + A = an aldehyde + AH2 (RHEA:14685)

Enzymes curated in Swiss-Prot (2 proteins, 1 organisms):
- Arabidopsis thaliana (Mouse-ear cress): MEE23, Monolignol oxidoreductase AtBBE-like 15 (O64743; physiological direction left-to-right; experimental; PMID:26037923); At1g30760, Monolignol oxidoreductase AtBBE-like 13 (Q93ZA3; physiological direction left-to-right; experimental; PMID:26037923)

Literature: PMID:26037923
